Target family: Type IX RTKs: MuSK
Class: catalytic receptor

Members:
1. muscle associated receptor tyrosine kinase: MUSK (muscle associated receptor tyrosine kinase)